Automatic matches of the figure's words to Homo sapiens gene names (unchecked): APP, CDK5, APOE
Automatic matches of the figure's words to Mus musculus gene names (unchecked): App, Cdk5, Apoe

Caption: AD-360°. This global view of AD pathogenesis includes both the amyloid-independent (green pathway) and amyloid-dependent (red pathway) mechanisms. The Aβ/amyloid-independent mechanisms are mediated via APP, intracellular fragments (i-CTFs) and PS1 via the cellular processes discussed here (green arrows) while the amyloid mechanisms are mediated via Aβ42 or Aβ oligomers or plaques (red arrows). Cdk5 (blue box) may be influenced by or interacts with both pathways and its activation triggers DNA damage, cell cycle activation and neurodegeneration (blue arrows). Non-APP/PS factors such as Tau and ApoE also contribute to AD pathology (blue and black arrows) and there is strong evidence to suggest that cellular processes such as inflammation, oxidative stress and Ca2+ dysregulation implicated in AD pathogenesis can be triggered by both amyloid-dependent and amyloid-independent mechanisms. All of these pathways can lead to synaptic dysfunction and neurodegeneration and AD most likely results from the cumulative effects of multiple pathway.
Paper: Amyloid-Independent Mechanisms in Alzheimer's Disease Pathogenesis. Sanjay W. Pimplikar, et al. J Neurosci. 2010 Nov 10;30(45):14946-14954. PMC3426835, F5
Pathway figure: Amyloid-Independent Mechanisms in Alzheimer's Disease Pathogenesis
